Relations of Homo sapiens PITPNM1 in PhosphoSitePlus, through Pathway Commons

PITPNM1 has its phosphorylation controlled by CDK1 [PMID 15125835]; MAPK1 [PMID 15125835, 23186163, 23312004, 24719451, 27251275].